dsm (ZFIN:ZDB-GENE-070117-2018)
GO-CAM causal activity model. Organism: Danio rerio.

Annotated activities:
- ZDB-GENE-070117-2018 acts causally upstream of or within erythrocyte maturation [mutant phenotype: PMID 9007250]